RHEA:19441: benzene-1,2,4-triol + O2 = 3-hydroxy-cis,cis-muconate + 2 H(+)

Left side:
- benzene-1,2,4-triol: CHEBI:16971; formula C6H6O3, charge 0; SMILES Oc1ccc(O)c(O)c1
- O2 [dioxygen]: CHEBI:15379; formula O2, charge 0; SMILES O=O
Right side:
- 3-hydroxy-cis,cis-muconate [3-hydroxy-cis,cis-muconate(2−)]: CHEBI:58139; formula C6H4O5, charge -2; SMILES O=C([O-])/C=C\C(O)=C/C(=O)[O-]
- 2 x H(+) [hydron]: CHEBI:15378; formula H, charge 1; SMILES [H+]
Reaction SMILES (left to right): OC1=CC(O)=C(O)C=C1.O=O>>O=C([O-])/C=C\C(O)=C/C(=O)[O-].[H+].[H+]
Status: approved, chemically balanced.
Cross-references: MetaCyc RXN-17556; KEGG R04061
Comment: RHEA:19441 part of RHEA:35595 Published in "Discovery of Novel p-Hydroxybenzoate-m-hydroxylase, Protocatechuate 3,4 Ring-Cleavage Dioxygenase, and Hydroxyquinol 1,2 Ring-Cleavage Dioxygenase from the Filamentous Fungus Aspergillus niger" ACS Sustainable Chem. Eng. 2019, 7, 23, 19081–19089 https://doi.org/10.1021/acssuschemeng.9b04918

Enzymes curated in Swiss-Prot (1 proteins, 1 organisms):
- Rhodococcus opacus (Nocardia opaca): clcA, 4-chlorocatechol 1,2-dioxygenase (O67987; experimental; PMID:23261399)
